MNXR199250: reaction in the MetaNetX namespace

Reaction: Aminomalonyl-[acp] = L-serine
Not balanced or not checked.

The same reaction in each source database:
- KEGG R13249: L-Serine <=> Aminomalonyl-[acp]
